A compound

Properties:
  Formula: C18H16O8
  Exact mass: 360.0845
  Mol weight: 360.31

Reactions:
  S-Adenosyl-L-methionine + Tomentin <=> S-Adenosyl-L-homocysteine + this compound + H+ (R04505, EC 2.1.1.84)

Classification:
  Lipids > PK  Polyketides > PK12 Flavonoids > PK1211 Flavones and Flavonols
  Phytochemical compounds > Flavonoids > Flavonoids > Flavonols

This compound is Chrysosplenol D.
KEGG compound C04552
Also called: 3',4',5-Trihydroxy-3,6,7-trimethoxyflavone

Cross-references:
  CAS: 14965-20-9
  PubChem: 7157
  LIPIDMAPS: LMPK12112998
  KNApSAcK: C00004692
  NIKKAJI: J14.308A
